Zdhhc1, zinc finger, DHHC-type containing 1 (Rattus norvegicus)
============================================================

Lipid-related gene in the LIPID MAPS Proteome Database (LMP013085). Gene ID 291967. UniProt Q2TGK5.

Map Location: 19q11
EC Number: 2.3.1.225
Catalytic Activity: Palmitoyl-CoA + [protein]-L-cysteine = [protein]-S-palmitoyl-L-cysteine + CoA
Similarity: Belongs to the DHHC palmitoyltransferase family
Similarity: Contains 1 DHHC-type zinc finger
Similarity: Contains DHHC-type zinc finger
GO function: protein-cysteine S-palmitoyltransferase activity (IEA); zinc ion binding (IEA)
GO process: protein palmitoylation (IEA)
GO component: endoplasmic reticulum (IEA); extracellular vesicular exosome (IEA); integral component of membrane (IEA)
Domains: Zinc finger, DHHC-type, palmitoyltransferase